Regulator: LRRC45
Type: protein
Organism: Homo sapiens
Identifier: Q96CN5
Protein name: Leucine-rich repeat-containing protein 45

Targets:
1. LRRC45 up-regulates the activity of CEP250 by binding. PMID 24035387
2. LRRC45 up-regulates the activity of CROCC by binding. PMID 24035387